# PTK2B (protein tyrosine kinase 2 beta)

Organism: Sus scrofa
Source: PhosphoSitePlus kinase-substrate dataset
Notation: residue and position, then seven residues on each side, with modifiable residues in lower case

Substrates (1):
- NOS3 (nitric oxide synthase 3): Y659 FGLGSRAyPHFCAFA in Flavodoxin_1 (in vivo, human kinase)
